Target: IL10
Organism: Homo sapiens
Identifier: P22301
Protein name: Interleukin-10

Regulation collected from pathway and interaction resources:
ATF1 (Cyclic AMP-dependent transcription factor ATF-1) activates IL10 [SPIKE; PMID 20154735]
CREB1 (Cyclic AMP-responsive element-binding protein 1) activates IL10 [SPIKE; PMID 21084670]
GATA3 (Trans-acting T-cell-specific transcription factor GATA-3) activates IL10 [SPIKE, Wang; PMID 20154735]
MAF (Transcription factor Maf) activates IL10 [SPIKE; PMID 15749884]
PBX1 (Pre-B-cell leukemia transcription factor 1) acts on IL10 [SPIKE; PMID 18093541]
SMAD4 (SMAD family member 4) activates IL10 [SPIKE, Wang; PMID 20154735]
SP1 (Transcription factor Sp1) activates IL10 [SPIKE; PMID 18843277]
SP3 (Transcription factor Sp3) activates IL10 [SPIKE; PMID 20154735]
Signalling regulators without a cited paper, each activates IL10: APOA1, CD274, CD40, CD46, CD86, CSF3, F2R, FTH1, HSPD1, IFNA1, IFNG, IL18, IL32, IL6, IRF6, JUN, JUNB, LBR, LGALS1, MST1, PLP1, SIGLEC9, SMAD3, STAT5A, STAT6, TLR2, TNF [Wang]
Signalling regulators without a cited paper, each inhibits IL10: CXCL10, FLT3, GTPBP1, HDAC11, LILRA2, NOD2, STAT1, TGFB1, TNFSF4 [Wang]
STAT3 (Signal transducer and activator of transcription 3) induces transcription of IL10 [CytReg, DoRothEA-A, ExTRI, GOA, IntAct, NTNU.Curated, ORegAnno, PAZAR, RegNetwork, SIGNOR, TRED, TRRUST, DoRothEA confidence A; PMID 10903771, 12817009, 12857749, 15034082, 15972681, 16606674, 17404037, 18403020, 18765795, 18848473, 19124156, 21041726, 21157434, 21385272, 21398617, 22378047, 24315995, 25108026, 28011648, 28713870, 31886314]
SP1 (Transcription factor Sp1) induces transcription of IL10 [CytReg, DoRothEA-A, ExTRI, HTRI, HTRIdb, NTNU.Curated, ORegAnno, PAZAR, RegNetwork, TRED, TRRUST, DoRothEA confidence A; PMID 10657644, 10861063, 10903771, 11278848, 12493739, 12847250, 15972681, 16413748, 16871431, 17202341, 17376198, 18843277, 19307576, 19564345, 20072143, 21309719, 22469463, 22940633]
NFKB1 complex induces transcription of IL10 [CytReg, ExTRI, GEREDB, TRRUST; PMID 16835236, 18077329, 18760861, 18848473, 19122653, 19124729, 19766270, 22005520, 22070873, 27324129, 8786324, 9310124]
NFKB1+NFKB2 complex induces transcription of IL10 [CytReg, ExTRI, GEREDB, TRRUST; PMID 16835236, 18077329, 18760861, 18848473, 19122653, 19124729, 19766270, 22005520, 22070873, 27324129, 8786324, 9310124]
NFKB1+REL complex induces transcription of IL10 [CytReg, ExTRI, GEREDB, TRRUST; PMID 16835236, 18077329, 18760861, 18848473, 19122653, 19124729, 19766270, 22005520, 22070873, 27324129, 8786324, 9310124]
NFKB1+RELA complex induces transcription of IL10 [CytReg, ExTRI, GEREDB, TRRUST; PMID 16835236, 18077329, 18760861, 18848473, 19122653, 19124729, 19766270, 22005520, 22070873, 27324129, 8786324, 9310124]
NFKB1+RELB complex induces transcription of IL10 [CytReg, ExTRI, GEREDB, TRRUST; PMID 16835236, 18077329, 18760861, 18848473, 19122653, 19124729, 19766270, 22005520, 22070873, 27324129, 8786324, 9310124]
NFKB2 complex induces transcription of IL10 [CytReg, ExTRI, GEREDB, TRRUST; PMID 16835236, 18077329, 18760861, 18848473, 19122653, 19124729, 19766270, 22005520, 22070873, 27324129, 8786324, 9310124]
NFKB2+REL complex induces transcription of IL10 [CytReg, ExTRI, GEREDB, TRRUST; PMID 16835236, 18077329, 18760861, 18848473, 19122653, 19124729, 19766270, 22005520, 22070873, 27324129, 8786324, 9310124]
NFKB2+RELA complex induces transcription of IL10 [CytReg, ExTRI, GEREDB, TRRUST; PMID 16835236, 18077329, 18760861, 18848473, 19122653, 19124729, 19766270, 22005520, 22070873, 27324129, 8786324, 9310124]
NFKB2+RELB complex induces transcription of IL10 [CytReg, ExTRI, GEREDB, TRRUST; PMID 16835236, 18077329, 18760861, 18848473, 19122653, 19124729, 19766270, 22005520, 22070873, 27324129, 8786324, 9310124]
REL complex induces transcription of IL10 [CytReg, ExTRI, GEREDB, TRRUST; PMID 16835236, 18077329, 18760861, 18848473, 19122653, 19124729, 19766270, 22005520, 22070873, 27324129, 8786324, 9310124]
RELA complex induces transcription of IL10 [CytReg, ExTRI, GEREDB, TRRUST; PMID 16835236, 18077329, 18760861, 18848473, 19122653, 19124729, 19766270, 22005520, 22070873, 27324129, 8786324, 9310124]
RELA+RELB complex induces transcription of IL10 [CytReg, ExTRI, GEREDB, TRRUST; PMID 16835236, 18077329, 18760861, 18848473, 19122653, 19124729, 19766270, 22005520, 22070873, 27324129, 8786324, 9310124]
RELB complex induces transcription of IL10 [CytReg, ExTRI, GEREDB, TRRUST; PMID 16835236, 18077329, 18760861, 18848473, 19122653, 19124729, 19766270, 22005520, 22070873, 27324129, 8786324, 9310124]
REL+RELA complex induces transcription of IL10 [CytReg, ExTRI, GEREDB, TRRUST; PMID 16835236, 18077329, 18760861, 18848473, 19122653, 19124729, 19766270, 22005520, 22070873, 27324129, 8786324, 9310124]
REL+RELB complex induces transcription of IL10 [CytReg, ExTRI, GEREDB, TRRUST; PMID 16835236, 18077329, 18760861, 18848473, 19122653, 19124729, 19766270, 22005520, 22070873, 27324129, 8786324, 9310124]
CREB1 (Cyclic AMP-responsive element-binding protein 1) induces transcription of IL10 [CytReg, DoRothEA-A, ExTRI, HTRI, HTRIdb, NTNU.Curated, RegNetwork, SIGNOR, TRED, TRRUST, DoRothEA confidence A; PMID 10540320, 12493739, 17202341, 18263767, 19564345, 21986577, 22116830, 22140263, 26408955]
IRF4 (Interferon regulatory factor 4) induces transcription of IL10 [CytReg, ExTRI; PMID 12374808, 18962896, 19592658, 21378976, 21440248, 22698399, 25870242, 28100679]
MAF (Transcription factor Maf) induces transcription of IL10 [CytReg, ExTRI, GEREDB, Pavlidis2021; PMID 15749884, 19090621, 19414776, 19564345, 20676092, 20676095, 28166218]
RELA (Transcription factor p65) induces transcription of IL10 [CytReg, ExTRI, KEGG, TRRUST, DoRothEA confidence A; PMID 18077329, 18760861, 19122653, 19124729, 22070873, 27324129, 9310124]
STAT1 (Signal transducer and activator of transcription 1-alpha/beta) induces transcription of IL10 [CytReg, DoRothEA-A, ExTRI, ORegAnno, PAZAR, TRRUST, DoRothEA confidence A; PMID 12817009, 18292493, 19124156, 19703987, 20709027, 21041726, 21398617]
FOSB+JUN complex induces transcription of IL10 [CytReg, ExTRI; PMID 11272731, 15699140, 17237407, 20208006, 25567680, 28100679]
FOSB+JUNB complex induces transcription of IL10 [CytReg, ExTRI; PMID 11272731, 15699140, 17237407, 20208006, 25567680, 28100679]
FOSB+JUND complex induces transcription of IL10 [CytReg, ExTRI; PMID 11272731, 15699140, 17237407, 20208006, 25567680, 28100679]
FOSL1+JUN complex induces transcription of IL10 [CytReg, ExTRI; PMID 11272731, 15699140, 17237407, 20208006, 25567680, 28100679]
FOSL1+JUNB complex induces transcription of IL10 [CytReg, ExTRI; PMID 11272731, 15699140, 17237407, 20208006, 25567680, 28100679]
FOSL1+JUND complex induces transcription of IL10 [CytReg, ExTRI; PMID 11272731, 15699140, 17237407, 20208006, 25567680, 28100679]
FOSL2+JUN complex induces transcription of IL10 [CytReg, ExTRI; PMID 11272731, 15699140, 17237407, 20208006, 25567680, 28100679]
FOSL2+JUNB complex induces transcription of IL10 [CytReg, ExTRI; PMID 11272731, 15699140, 17237407, 20208006, 25567680, 28100679]
FOSL2+JUND complex induces transcription of IL10 [CytReg, ExTRI; PMID 11272731, 15699140, 17237407, 20208006, 25567680, 28100679]
FOS+JUN complex induces transcription of IL10 [CytReg, ExTRI; PMID 11272731, 15699140, 17237407, 20208006, 25567680, 28100679]
FOS+JUNB complex induces transcription of IL10 [CytReg, ExTRI; PMID 11272731, 15699140, 17237407, 20208006, 25567680, 28100679]
FOS+JUND complex induces transcription of IL10 [CytReg, ExTRI; PMID 11272731, 15699140, 17237407, 20208006, 25567680, 28100679]
JUN complex induces transcription of IL10 [CytReg, ExTRI; PMID 11272731, 15699140, 17237407, 20208006, 25567680, 28100679]
JUNB complex induces transcription of IL10 [CytReg, ExTRI; PMID 11272731, 15699140, 17237407, 20208006, 25567680, 28100679]
JUNB+JUND complex induces transcription of IL10 [CytReg, ExTRI; PMID 11272731, 15699140, 17237407, 20208006, 25567680, 28100679]
JUND complex induces transcription of IL10 [CytReg, ExTRI; PMID 11272731, 15699140, 17237407, 20208006, 25567680, 28100679]
JUN+JUNB complex induces transcription of IL10 [CytReg, ExTRI; PMID 11272731, 15699140, 17237407, 20208006, 25567680, 28100679]
JUN+JUND complex induces transcription of IL10 [CytReg, ExTRI; PMID 11272731, 15699140, 17237407, 20208006, 25567680, 28100679]
CEBPB (CCAAT/enhancer-binding protein beta) induces transcription of IL10 [CytReg, ExTRI, GEREDB, RegNetwork, SIGNOR, TRED, TRRUST, DoRothEA confidence A; PMID 12493739, 12847250, 16413748, 17525287, 24715531]
FOXP3 (Forkhead box protein P3) induces transcription of IL10 [CytReg, ExTRI, GEREDB, HTRIdb, NTNU.Curated, SIGNOR, TRRUST, DoRothEA confidence D; PMID 18374871, 19775525, 20573297, 24315995, 20554955]
NFKB1 (Nuclear factor NF-kappa-B p105 subunit) induces transcription of IL10 [CytReg, ExTRI, GEREDB, KEGG, RegNetwork, TRED, TRRUST, DoRothEA confidence A; PMID 15465827, 16835236, 19124729, 19766270, 9310124]
SPI1 (Transcription factor PU.1) induces transcription of IL10 [ARACNe-GTEx, CytReg, ExTRI, HTRI, HTRIdb, DoRothEA confidence D; PMID 12424622, 18843277, 19592658, 20072143, 25567680]
NFIL3 (Nuclear factor interleukin-3-regulated protein) induces transcription of IL10 [CytReg, ExTRI; PMID 21383239, 21460847, 23028054, 28100679]
STAT6 (Signal transducer and activator of transcription 6) represses transcription of IL10 [CytReg, ExTRI, GEREDB, KEGG; PMID 15967820, 16393972, 19414776, 20620946]
TBP (TATA-box-binding protein) regulates transcription of IL10 [HOCOMOCO, PAZAR, DoRothEA confidence C; PMID 10861063, 10903771, 11278848, 12493739]
AHR (Aryl hydrocarbon receptor) induces transcription of IL10 [CytReg, ExTRI, GEREDB; PMID 20676092, 20676095, 24315995]
CEBPD (CCAAT/enhancer-binding protein delta) induces transcription of IL10 [CytReg, ExTRI, GEREDB; PMID 12847250, 16413748, 16871431]
GATA3 (Trans-acting T-cell-specific transcription factor GATA-3) induces transcription of IL10 [CytReg, GEREDB, TRRUST, DoRothEA confidence D; PMID 19828627, 21507199, 28100679]
IRF5 (Interferon regulatory factor 5) represses transcription of IL10 [ExTRI, SIGNOR; PMID 21240265, 22025054, 24453413]
JUN (Transcription factor Jun) induces transcription of IL10 [CytReg, ExTRI; PMID 15699140, 25567680, 28100679]
MEF2A (Myocyte-specific enhancer factor 2A) induces transcription of IL10 [CytReg, ExTRI, GEREDB, Pavlidis2021; PMID 19058854, 21454555, 22578382]
NFATC2 (Nuclear factor of activated T-cells, cytoplasmic 2) induces transcription of IL10 [CytReg, ExTRI; PMID 18962896, 21398617, 22427656]
SPIB (Transcription factor Spi-B) induces transcription of IL10 [CytReg, ExTRI, HTRI, HTRIdb, DoRothEA confidence D; PMID 18843277, 20072143, 22698399]
TBX21 (T-box transcription factor TBX21) represses transcription of IL10 [ExTRI, SIGNOR, TRRUST, DoRothEA confidence D; PMID 20154735, 21507199, 22427644]
CEBPA (CCAAT/enhancer-binding protein alpha) induces transcription of IL10 [CytReg, IntAct, PAZAR, RegNetwork, TRED, TRRUST, DoRothEA confidence A; PMID 12219016, 12493739]
ETS1 (Protein C-ets-1) induces transcription of IL10 [CytReg, ExTRI, NTNU.Curated, PAZAR, RegNetwork, TRED, DoRothEA confidence A; PMID 17376198, 22266280]
FOS (Protein c-Fos) induces transcription of IL10 [ARACNe-GTEx, CytReg, KEGG, DoRothEA confidence D; PMID 17237407, 25567680]
IRF1 (Interferon regulatory factor 1) induces transcription of IL10 [CytReg, DoRothEA-A, ORegAnno, PAZAR, TRRUST, DoRothEA confidence A; PMID 12817009, 28166218]
JUNB (Transcription factor JunB) induces transcription of IL10 [CytReg, ExTRI; PMID 15699140, 28100679]
KLF4 (Krueppel-like factor 4) induces transcription of IL10 [ExTRI, NTNU.Curated; PMID 17719562, 22653776]
NFATC1 (Nuclear factor of activated T-cells, cytoplasmic 1) induces transcription of IL10 [CytReg, KEGG; PMID 18962896, 21398617]
PRDM1 (PR domain zinc finger protein 1) induces transcription of IL10 [CytReg, ExTRI; PMID 21378976, 25073792]
SMAD4 (SMAD family member 4) induces transcription of IL10 [CytReg, ExTRI, NTNU.Curated; PMID 14557415, 21728174]
SP3 (Transcription factor Sp3) induces transcription of IL10 [CytReg, ExTRI; PMID 10861063, 19564345]
STAT4 (Signal transducer and activator of transcription 4) induces transcription of IL10 [CytReg, ExTRI; PMID 20620946, 25073792]
STAT5A (Signal transducer and activator of transcription 5A) induces transcription of IL10 [CytReg, ExTRI; PMID 18768844, 23797738]
ATF1 (Cyclic AMP-dependent transcription factor ATF-1) induces transcription of IL10 [CytReg, ExTRI, RegNetwork, SIGNOR, TRED, TRRUST, DoRothEA confidence A; PMID 10540320]
ATF3 (Cyclic AMP-dependent transcription factor ATF-3) induces transcription of IL10 [CytReg; PMID 20351107]
BATF (Basic leucine zipper transcriptional factor ATF-like) induces transcription of IL10 [CytReg, ENCODE-proximal; PMID 28166218]
BCL11B (B-cell lymphoma/leukemia 11B) induces transcription of IL10 [CytReg, ExTRI; PMID 21875956]
CTCF (Transcriptional repressor CTCF) induces transcription of IL10 [CytReg, PAZAR, DoRothEA confidence D; PMID 19124743]
ETV5 (ETS translocation variant 5) induces transcription of IL10 [CytReg; PMID 28100679]
ETV6 (Transcription factor ETV6) induces transcription of IL10 [CytReg; PMID 19299558]
FLI1 (Friend leukemia integration 1 transcription factor) induces transcription of IL10 [SIGNOR, TRRUST, DoRothEA confidence D; PMID 20879862]
FOXD3 (Forkhead box protein D3) induces transcription of IL10 [CytReg; PMID 27995618]
FOXO4 (Forkhead box protein O4) induces transcription of IL10 [CytReg; PMID 28011648]
GABPA (GA-binding protein alpha chain) induces transcription of IL10 [CytReg; PMID 21454555]
HDAC11 (Histone deacetylase 11) represses transcription of IL10 [TRRUST; PMID 19011628]
HDAC4 (Histone deacetylase 4) represses transcription of IL10 [TRRUST; PMID 17610967]
HMGA1 (High mobility group protein HMG-I/HMG-Y) induces transcription of IL10 [CytReg, ExTRI; PMID 16256199]
ID2 (DNA-binding protein inhibitor ID-2) induces transcription of IL10 [CytReg; PMID 24723679]
IKZF1 (DNA-binding protein Ikaros) induces transcription of IL10 [CytReg, ExTRI, GEREDB, NTNU.Curated; PMID 19828627]
IRF2 (Interferon regulatory factor 2) induces transcription of IL10 [CytReg; PMID 12817009]
IRF8 (Interferon regulatory factor 8) induces transcription of IL10 [ARACNe-GTEx, CytReg, TRRUST, DoRothEA confidence D; PMID 20709027]
MAFK (Transcription factor MafK) induces transcription of IL10 [CytReg; PMID 25567680]
MEF2D (Myocyte-specific enhancer factor 2D) induces transcription of IL10 [CytReg; PMID 25890150]
MEIS1 (Homeobox protein Meis1) induces transcription of IL10 [CytReg; PMID 18093541]
MSC (Musculin) induces transcription of IL10 [JASPAR, TRRUST, DoRothEA confidence A; PMID 19561533]
NFAT5 (Nuclear factor of activated T-cells 5) induces transcription of IL10 [CytReg; PMID 25044064]
NFE2L2 (Nuclear factor erythroid 2-related factor 2) induces transcription of IL10 [CytReg, Pavlidis2021; PMID 21454555]
NFYA (Nuclear transcription factor Y subunit alpha) represses transcription of IL10 [CytReg; PMID 16256199]
NFYB (Nuclear transcription factor Y subunit beta) induces transcription of IL10 [CytReg; PMID 16256199]
NFYC (Nuclear transcription factor Y subunit gamma) induces transcription of IL10 [CytReg; PMID 16256199]
NR1I2 (Nuclear receptor subfamily 1 group I member 2) induces transcription of IL10 [TRRUST, DoRothEA confidence D; PMID 22285937]
NR3C1 (Glucocorticoid receptor) induces transcription of IL10 [ExTRI, IntAct, NTNU.Curated, DoRothEA confidence D; PMID 23667643]
PARP1 (Poly [ADP-ribose] polymerase 1) regulates transcription of IL10 [TRRUST; PMID 20181890]
PBX1 (Pre-B-cell leukemia transcription factor 1) induces transcription of IL10 [CytReg, ExTRI, KEGG, Pavlidis2021, TFe, DoRothEA confidence A; PMID 18093541]
PGR (Progesterone receptor) represses transcription of IL10 [TRRUST, DoRothEA confidence D; PMID 18685848]
PKNOX1 (Homeobox protein PKNOX1) induces transcription of IL10 [CytReg, ExTRI, GEREDB; PMID 18093541]
PPARG (Peroxisome proliferator-activated receptor gamma) induces transcription of IL10 [ExTRI, NTNU.Curated, SIGNOR; PMID 20553736]
RBPJ (Recombining binding protein suppressor of hairless) induces transcription of IL10 [TFactS; PMID 15688350]
REL (Proto-oncogene c-Rel) induces transcription of IL10 [TRRUST, DoRothEA confidence D; PMID 9310124]
RXRA (Retinoic acid receptor RXR-alpha) induces transcription of IL10 [CytReg; PMID 20691220]
STAT5B (Signal transducer and activator of transcription 5B) induces transcription of IL10 [CytReg; PMID 18768844]
VDR (Vitamin D3 receptor) inhibits (majority of sources) or activates IL10 [ARACNe-GTEx, CytReg, DoRothEA-A, HTRI, HTRIdb, TRRUST, DoRothEA confidence A; PMID 20691220]
WT1 (Wilms tumor protein) induces transcription of IL10 [CytReg, ExTRI, GEREDB; PMID 20974136]
hsa-let-7c-5p targets the mRNA of IL10 [miRTarBase; PMID 22835429]
hsa-miR-106a targets the mRNA of IL10 [miRTarBase; PMID 19307576]
hsa-miR-194-5p targets the mRNA of IL10 [miRTarBase; PMID 26147452]
hsa-miR-374b-5p targets the mRNA of IL10 [miRTarBase; PMID 36437465]
hsa-miR-3928-5p targets the mRNA of IL10 [miRTarBase; PMID 33125125]
Small molecules without a cited paper, each acts on IL10: 444795, 5284616 [CancerDrugsDB]
Binding partners, no direction known: A2M [BioGRID, HPRD, Lit-BM-17; PMID 10714547, 25241761]; IL10 [HINT, HPRD, InnateDB, Lit-BM-17; PMID 11717514, 12513909, 33737461, 7759550, 8590020]

Intercellular roles and location: extracellular, intracellular, ligand, secreted
SIGNOR pathways: Macrophage polarization; Multiple sclerosis; SARS-CoV CYTOKINE STORM; iCAF signaling in PDAC
SignaLink pathways: JAK/STAT